AMP biosynthesis via de novo pathway in Picrophilus torridus (strain ATCC 700027 / DSM 9790 / JCM 10055 / NBRC 100828 / KAW 2/3)

Class: Purine metabolism

Sub-pathway: AMP from IMP
Step 1 of 2: Adenylosuccinate synthetase, gene purA (PTO0194), UniProt Q6L2M3, EC 6.3.4.4
  IMP + L-aspartate + GTP = N(6)-(1,2-dicarboxyethyl)-AMP + GDP + phosphate + 2 H(+) [RHEA:15753]
  Cofactors: Mg(2+)
  Location: Cytoplasm
  Function: Plays an important role in the de novo pathway of purine nucleotide biosynthesis. Catalyzes the first committed step in the biosynthesis of AMP from IMP.
  Evidence for the pathway: by sequence model
